# ethanolamine-phosphate cytidylyltransferase
EC 2.7.7.14
Class: Transferases > Transferring phosphorus-containing groups > Nucleotidyltransferases
Systematic name: CTP:ethanolamine-phosphate cytidylyltransferase
Also called: phosphorylethanolamine transferase; ET; CTP-phosphoethanolamine cytidylyltransferase; phosphoethanolamine cytidylyltransferase; ethanolamine phosphate cytidylyltransferase

## Reaction
  CTP + ethanolamine phosphate = diphosphate + CDP-ethanolamine

## Reactions in KEGG
  CTP + 2-Aminoethylphosphonate <=> Diphosphate + CMP-2-aminoethylphosphonate (R04247)
  CTP + Ethanolamine phosphate <=> Diphosphate + CDP-ethanolamine (R02038)

## Substrates
  CTP; ethanolamine phosphate

## Products
  diphosphate; CDP-ethanolamine

## Pathways
  Phosphonate and phosphinate metabolism (map00440)
  Glycerophospholipid metabolism (map00564)
  Metabolic pathways (map01100)

## Orthologs
  ethanolamine-phosphate cytidylyltransferase (PCYT2, K00967): human PCYT2; budding yeast ECT1; Arabidopsis PECT1

## History
  EC 2.7.7.14 created 1961

## References
  KENNEDY EP and WEISS SB. The function of cytidine coenzymes in the biosynthesis of phospholipides. J Biol Chem 222:193-214 (1956) PMID:13366993
  Sundler R. Ethanolaminephosphate cytidylyltransferase. Purification and characterization of the enzyme from rat liver. J Biol Chem 250:8585-90 (1975) PMID:241749
  Visedo-Gonzalez E and Dixon HB. 2-Aminoethylarsonic acid as an analogue of ethanolamine phosphate. Endowment of ethanolamine-phosphate cytidylyltransferase with CTP pyrophosphatase activity. Biochem J 260:299-301 (1989) PMID:2549956
